One subsystem of Human-GEM, a genome-scale metabolic model of Homo sapiens: 19 reactions and 21 genes.

reaction | equation | compartment | EC | gene rule | PMID
UTP:alpha-D-glucose-1-phosphate uridylyltransferase | glucose-1-phosphate + H+ + UTP → PPi + UDP-glucose | cytosol | 2.7.7.9 | UGP2 | 223665, 4433565, 4436332, 6318818, 6320876, 8612650
UDP-glucose 4-epimerase | UDP-galactose ⇌ UDP-glucose | cytosol | 5.1.3.2 | GALE | 191453, 845161
UDP-glucose:alpha-D-galactose-1-phosphate uridylyltransferase | glucose-1-phosphate + UDP-galactose ⇌ alpha-D-galactose-1-phosphate + UDP-glucose | cytosol | 2.7.7.12 | GALT | 22461411, 27005423
UTP:alpha-D-galactose-1-phosphate uridylyltransferase | alpha-D-galactose-1-phosphate + H+ + UTP → PPi + UDP-galactose | cytosol | 2.7.7.10 | UGP2 | 10799308, 12626383, 15862277
galactokinase (galactose) | ATP + galactose → ADP + alpha-D-galactose-1-phosphate + H+ | cytosol | 2.7.1.6 | GALK1 | 12694189, 7542884
sucrose glucohydrolase | H2O + sucrose → fructose + glucose | extracellular | 3.2.1.10, 3.2.1.20, 3.2.1.48 | SI or GANC or MGAM | 12055199
3-Ketolactose galactohydrolase | 3-keto-beta-D-galactose + glucose ⇌ 3-ketolactose + H2O | extracellular | 3.2.1.23 | LCT and GLB1L and GLB1 and TMPPE | 3109378
Lactose:(acceptor) 3-oxidoreductase | lactose + NAD+ ⇌ 3-ketolactose + H+ + NADH | extracellular | 1.1.99.13 | - | -
Lactose galactohydrolase | H2O + lactose → galactose + glucose | extracellular | 3.2.1.23, 3.2.1.108 | LCT and GLB1L and GLB1 and TMPPE | 6786877
Galactosylglycerol galactohydrolase | galactosylglycerol + H2O → galactose + glycerol | extracellular | 3.2.1.22, 3.2.1.23 | GLA or GLB1 | 3569296
UDP-alpha-D-galactose:D-glucose 4-beta-D-galactosyltransferase | glucose + UDP-galactose → H+ + lactose + UDP | Golgi apparatus | 2.4.1.22 | B4GALT1 or B4GALT2 or LALBA | -
ATP:D-tagatose 6-phosphotransferase | ATP + D-tagatose → ADP + D-tagatose-6-phosphate + H+ | cytosol | 2.7.1.3 | KHK | 33715524, 246961, 19158351
fructose-bisphosphate aldolase (D-tagatose-6-phosphate) | D-tagatose-6-phosphate ⇌ DHAP + glyceraldehyde | cytosol | 4.1.2.13 | ALDOC or ALDOB or ALDOA | 33715524
D-Tagatose 1-Phosphate D-Glyceraldehyde-3-Phosphate-Lyase | D-Tagatose 1-Phosphate ⇌ DHAP + glyceraldehyde | cytosol | 4.1.2.13 | ALDOB | 33715524
lactase (lactose) | H2O + lactose → galactose + glucose | lysosome | 3.2.1.108 | LCT | -
galactitol:NADP+ 1-oxidoreductase | galactose + H+ + NADPH ⇌ galactitol + NADP+ | cytosol | 1.1.1.21 | AKR1B1 | -
Ketohexokinase (D-Tagatose) | ATP + D-tagatose → ADP + H+ + D-Tagatose 1-Phosphate | cytosol | 2.7.1.3 | KHK | 33715524, 2469615, 19158351
aldose 1-epimerase (galactose) | galactose → beta-D-galactose | nucleus | 5.1.3.3 | GALM | -
aldose 1-epimerase (galactose) | galactose → beta-D-galactose | cytosol | 5.1.3.3 | GALM | -

Genes: UGP2, GALE, GALK1, GALT, SI, GANC, MGAM, LCT, GLB1L, GLB1, TMPPE, GLA, B4GALT1, B4GALT2, LALBA, KHK, ALDOC, ALDOB, ALDOA, AKR1B1, GALM

Subsystem: Galactose metabolism